MNXR159896: O-antigen group O:2 polymerase yielding a short O antigen length (15 repeat units)

Reaction: Periplasmic O antigen group O:2 polysaccharide with a short chain length (15 repeat units) (MNXM1092314) + 4 undecaprenyl diphosphate (MNXM1364680) = 5 Periplasmic O antigen group O:2 repeat unit on undecaprenyl diphosphate carrier (MNXM1094352)
Not balanced or not checked.
Compounds:
- Periplasmic O antigen group O:2 polysaccharide with a short chain length (15 repeat units) (MNXM1092314; biggM:OA2_ST)
- undecaprenyl diphosphate (MNXM1364680; chebi:53042), C55H92O7P2, charge 0, SMILES CC(C)=CCCC(C)=CCCC(C)=CCCC(C)=CCCC(C)=CCCC(C)=CCCC(C)=CCCC(C)=CCCC(C)=CCCC(C)=CCCC(C)=CCOP(=O)(O)OP(=O)(O)O
- Periplasmic O antigen group O:2 repeat unit on undecaprenyl diphosphate carrier (MNXM1094352; biggM:udcdpgal_a1_3_rmn_a1_4_man_a1_3_par)

The same reaction in each source database:
- BiGG OA2PST (O-antigen group O:2 polymerase yielding a short O antigen length (15 repeat units)): 4 Undecaprenyl diphosphate + Periplasmic O antigen group O:2 polysaccharide with a short chain length (15 repeat units) = 5 Periplasmic O antigen group O:2 repeat unit on undecaprenyl diphosphate carrier
